A biochemical reaction

[Equation]
(5Z,8Z,11Z,14Z,17Z)-Icosapentaenoic acid <=> (5Z,7E,9E,14Z,17Z)-Icosapentaenoate

[Compounds]
- (5Z,8Z,11Z,14Z,17Z)-Icosapentaenoic acid (C06428, C20H30O2)
- (5Z,7E,9E,14Z,17Z)-Icosapentaenoate (C12083, C20H30O2)

[Substrate-product pairs]
- (5Z,8Z,11Z,14Z,17Z)-Icosapentaenoic acid / (5Z,7E,9E,14Z,17Z)-Icosapentaenoate (RC01529)

The reaction described above: (5Z,8Z,11Z,14Z,17Z)-icosapentaenoate Delta8,11-Delta7,9-isomerase (trans-double-bond-forming)
KEGG reaction R06502

[Enzymes]
- polyenoic fatty acid isomerase (EC 5.3.3.13)

[Orthologs]
- polyenoic fatty acid isomerase (PFI, K20706)

[Cross-references]
- RHEA: 14892
